RHEA:87811: D-phenylalanine(out) + H(+)(out) = D-phenylalanine(in) + H(+)(in)

Participants:
- D-phenylalanine [D-phenylalanine zwitterion] (outside): CHEBI:57981; formula C9H11NO2, charge 0; SMILES [NH3+][C@H](Cc1ccccc1)C(=O)[O-]
- H(+) [hydron] (outside): CHEBI:15378; formula H, charge 1; SMILES [H+]
- D-phenylalanine [D-phenylalanine zwitterion] (inside): CHEBI:57981; formula C9H11NO2, charge 0; SMILES [NH3+][C@H](Cc1ccccc1)C(=O)[O-]
- H(+) [hydron] (inside): CHEBI:15378; formula H, charge 1; SMILES [H+]
Status: approved, transport across a membrane, chemically balanced.

Literature: PMID:8567681
